Reaction: 1-9-hexadecenoyl-2-9,12-octadecadienoyl-sn-glycerol-3-phosphate (MNXM1093537) + ethanolamine (MNXM218) = Phosphatidylethanolamine(16:1(9Z)/18:2(9Z,12Z)) (MNXM1093859) + H2O (WATER)
Not balanced or not checked.
Compounds:
- 1-9-hexadecenoyl-2-9,12-octadecadienoyl-sn-glycerol-3-phosphate (MNXM1093537; biggM:pa1619Z182n6)
- ethanolamine (MNXM218; chebi:57603), C2H8NO, charge 1, SMILES [NH3+]CCO
- Phosphatidylethanolamine(16:1(9Z)/18:2(9Z,12Z)) (MNXM1093859; biggM:pe1619Z182n6)
- H2O (WATER; mnx:WATER), H2O, charge 0, SMILES [H]O[H]

The same reaction in each source database:
- BiGG: Ethanolamine + H+ + 1-9-hexadecenoyl-2-9,12-octadecadienoyl-sn-glycerol-3-phosphate = H2O H2O + Phosphatidylethanolamine(16:1(9Z)/18:2(9Z,12Z))

Names: Phospholipase D (16:1(9Z)/18:2(9Z,12Z)) (phosphatidylethanolamine)

Source identifiers: BiGG PLDPE_HDE_LNA_c
MetaNetX MNXR162208
